Reaction: D-Threonine <-> NH3 + 2-Oxobutyrate (SABIO-RK)

Saccharomyces cerevisiae: D-serine ammonia-lyase (EC 4.3.1.18), DSD1 (P53095). Source: A novel zinc-dependent D-serine dehydratase from Saccharomyces cerevisiae (PMID 17937657).
  D-Threonine => NH3 + 2-Oxobutyrate; recombinant; pH 8, 30 °C; concentration(unknown compound) 0.0015 mg/ml, Km(D-Threonine) 0.00013 M, kcat 0.43 s^-1, concentration(D-Threonine) 0.0002 to 0.01 M
  D-Threonine => NH3 + 2-Oxobutyrate; cofactor Zn2+; recombinant; pH 8, 30 °C; concentration(unknown compound) 0.0015 mg/ml, kcat 0.34 s^-1, Km(D-Threonine) 0.00017 M, concentration(Zn2+) 2.5e-06 M, concentration(D-Threonine) 0.0002 to 0.01 M